G36 compound
Homo sapiens, Comparative Toxicogenomics Database, MeSH C000603178

Interactions in context:
- G36 compound inhibits the reaction [bisphenol A results in decreased activity of TERT protein] (PMID 29192164)

Effects on cell and tissue processes:
- [[[Tamoxifen results in increased negative regulation of response to drug] which results in decreased susceptibility to Tamoxifen] which affects the susceptibility to G36 compound] inhibits the reaction [[[[Tamoxifen results in increased negative regulation of response to drug] which results in decreased susceptibility to Tamoxifen] which affects the susceptibility to Estradiol] which results in increased activation of protein kinase B activity], in MCF-7 Cells (PMID 34821461)
- G36 compound inhibits the reaction [bisphenol A results in increased centrosome duplication], in HCT116 Cells (PMID 36384894)
- G36 compound inhibits the reaction [bisphenol A results in increased centrosome duplication], in Colon, Cell Line (PMID 36384894)
- G36 compound inhibits the reaction [Diethylstilbestrol results in increased centrosome duplication], in HCT116 Cells (PMID 36384894)
- G36 compound inhibits the reaction [Estradiol results in increased centrosome duplication], in HCT116 Cells (PMID 36384894)
- G36 compound inhibits the reaction [Estradiol results in increased centrosome duplication], in Colon, Cell Line (PMID 36384894)
- [[[Tamoxifen results in increased negative regulation of response to drug] which results in decreased susceptibility to Tamoxifen] which affects the susceptibility to G36 compound] inhibits the reaction [[[[Tamoxifen results in increased negative regulation of response to drug] which results in decreased susceptibility to Tamoxifen] which affects the susceptibility to Estradiol] which results in increased negative regulation of apoptotic process], in MCF-7 Cells (PMID 34821461)
- [[[Tamoxifen results in increased negative regulation of response to drug] which results in decreased susceptibility to Tamoxifen] which affects the susceptibility to G36 compound] which results in increased negative regulation of cell migration, in MCF-7 Cells (PMID 34821461)
- [[[Tamoxifen results in increased negative regulation of response to drug] which results in decreased susceptibility to Tamoxifen] which affects the susceptibility to G36 compound] which results in increased negative regulation of cell population proliferation, in MCF-7 Cells (PMID 34821461)
- [[Tamoxifen results in increased negative regulation of response to drug] which results in decreased susceptibility to Tamoxifen] which affects the susceptibility to G36 compound, in MCF-7 Cells (PMID 34821461)
- [[[Tamoxifen results in increased negative regulation of response to drug] which results in decreased susceptibility to Tamoxifen] which affects the susceptibility to G36 compound] inhibits the reaction [[[Tamoxifen results in increased negative regulation of response to drug] which results in decreased susceptibility to Tamoxifen] which affects the susceptibility to Estradiol], in MCF-7 Cells (PMID 34821461)
- [[[Tamoxifen results in increased negative regulation of response to drug] which results in decreased susceptibility to Tamoxifen] which affects the susceptibility to G36 compound] inhibits the reaction [[[[Tamoxifen results in increased negative regulation of response to drug] which results in decreased susceptibility to Tamoxifen] which affects the susceptibility to Estradiol] which results in decreased expression of BAX mRNA], in MCF-7 Cells (PMID 34821461)
- [[[Tamoxifen results in increased negative regulation of response to drug] which results in decreased susceptibility to Tamoxifen] which affects the susceptibility to G36 compound] inhibits the reaction [[[[Tamoxifen results in increased negative regulation of response to drug] which results in decreased susceptibility to Tamoxifen] which affects the susceptibility to Estradiol] which results in decreased expression of CDH1 mRNA], in MCF-7 Cells (PMID 34821461)
- [[[Tamoxifen results in increased negative regulation of response to drug] which results in decreased susceptibility to Tamoxifen] which affects the susceptibility to G36 compound] inhibits the reaction [[[[Tamoxifen results in increased negative regulation of response to drug] which results in decreased susceptibility to Tamoxifen] which affects the susceptibility to Estradiol] which results in decreased expression of CDKN1A mRNA], in MCF-7 Cells (PMID 34821461)
- [[[Tamoxifen results in increased negative regulation of response to drug] which results in decreased susceptibility to Tamoxifen] which affects the susceptibility to G36 compound] inhibits the reaction [[[[Tamoxifen results in increased negative regulation of response to drug] which results in decreased susceptibility to Tamoxifen] which affects the susceptibility to Estradiol] which results in decreased expression of TP53 mRNA], in MCF-7 Cells (PMID 34821461)
- [[[Tamoxifen results in increased negative regulation of response to drug] which results in decreased susceptibility to Tamoxifen] which affects the susceptibility to G36 compound] inhibits the reaction [[[[Tamoxifen results in increased negative regulation of response to drug] which results in decreased susceptibility to Tamoxifen] which affects the susceptibility to Estradiol] which results in increased expression of BCL2 mRNA], in MCF-7 Cells (PMID 34821461)
- [[[Tamoxifen results in increased negative regulation of response to drug] which results in decreased susceptibility to Tamoxifen] which affects the susceptibility to G36 compound] inhibits the reaction [[[[Tamoxifen results in increased negative regulation of response to drug] which results in decreased susceptibility to Tamoxifen] which affects the susceptibility to Estradiol] which results in increased expression of CCND1 mRNA], in MCF-7 Cells (PMID 34821461)
- [[[Tamoxifen results in increased negative regulation of response to drug] which results in decreased susceptibility to Tamoxifen] which affects the susceptibility to G36 compound] inhibits the reaction [[[[Tamoxifen results in increased negative regulation of response to drug] which results in decreased susceptibility to Tamoxifen] which affects the susceptibility to Estradiol] which results in increased expression of CCNE1 mRNA], in MCF-7 Cells (PMID 34821461)
- [[[Tamoxifen results in increased negative regulation of response to drug] which results in decreased susceptibility to Tamoxifen] which affects the susceptibility to G36 compound] inhibits the reaction [[[[Tamoxifen results in increased negative regulation of response to drug] which results in decreased susceptibility to Tamoxifen] which affects the susceptibility to Estradiol] which results in increased expression of CDH2 mRNA], in MCF-7 Cells (PMID 34821461)
- [[[Tamoxifen results in increased negative regulation of response to drug] which results in decreased susceptibility to Tamoxifen] which affects the susceptibility to G36 compound] inhibits the reaction [[[[Tamoxifen results in increased negative regulation of response to drug] which results in decreased susceptibility to Tamoxifen] which affects the susceptibility to Estradiol] which results in increased expression of ESR1 mRNA alternative form], in MCF-7 Cells (PMID 34821461)
- [[[Tamoxifen results in increased negative regulation of response to drug] which results in decreased susceptibility to Tamoxifen] which affects the susceptibility to G36 compound] inhibits the reaction [[[[Tamoxifen results in increased negative regulation of response to drug] which results in decreased susceptibility to Tamoxifen] which affects the susceptibility to Estradiol] which results in increased expression of ESR1 protein alternative form], in MCF-7 Cells (PMID 34821461)
- [[[Tamoxifen results in increased negative regulation of response to drug] which results in decreased susceptibility to Tamoxifen] which affects the susceptibility to G36 compound] inhibits the reaction [[[[Tamoxifen results in increased negative regulation of response to drug] which results in decreased susceptibility to Tamoxifen] which affects the susceptibility to Estradiol] which results in increased expression of GPER1 mRNA], in MCF-7 Cells (PMID 34821461)
- [[[Tamoxifen results in increased negative regulation of response to drug] which results in decreased susceptibility to Tamoxifen] which affects the susceptibility to G36 compound] inhibits the reaction [[[[Tamoxifen results in increased negative regulation of response to drug] which results in decreased susceptibility to Tamoxifen] which affects the susceptibility to Estradiol] which results in increased expression of GPER1 protein], in MCF-7 Cells (PMID 34821461)
- [[[Tamoxifen results in increased negative regulation of response to drug] which results in decreased susceptibility to Tamoxifen] which affects the susceptibility to G36 compound] inhibits the reaction [[[[Tamoxifen results in increased negative regulation of response to drug] which results in decreased susceptibility to Tamoxifen] which affects the susceptibility to Estradiol] which results in increased expression of MMP2 mRNA], in MCF-7 Cells (PMID 34821461)
- [[[Tamoxifen results in increased negative regulation of response to drug] which results in decreased susceptibility to Tamoxifen] which affects the susceptibility to G36 compound] inhibits the reaction [[[[Tamoxifen results in increased negative regulation of response to drug] which results in decreased susceptibility to Tamoxifen] which affects the susceptibility to Estradiol] which results in increased expression of MMP9 mRNA], in MCF-7 Cells (PMID 34821461)
- [[[Tamoxifen results in increased negative regulation of response to drug] which results in decreased susceptibility to Tamoxifen] which affects the susceptibility to G36 compound] inhibits the reaction [[[[Tamoxifen results in increased negative regulation of response to drug] which results in decreased susceptibility to Tamoxifen] which affects the susceptibility to Estradiol] which results in increased phosphorylation of MAPK1 protein], in MCF-7 Cells (PMID 34821461)
- [[[Tamoxifen results in increased negative regulation of response to drug] which results in decreased susceptibility to Tamoxifen] which affects the susceptibility to G36 compound] inhibits the reaction [[[[Tamoxifen results in increased negative regulation of response to drug] which results in decreased susceptibility to Tamoxifen] which affects the susceptibility to Estradiol] which results in increased phosphorylation of MAPK3 protein], in MCF-7 Cells (PMID 34821461)
- [[[Tamoxifen results in increased negative regulation of response to drug] which results in decreased susceptibility to Tamoxifen] which affects the susceptibility to G36 compound] inhibits the reaction [[[[Tamoxifen results in increased negative regulation of response to drug] which results in decreased susceptibility to Tamoxifen] which affects the susceptibility to Estradiol] which results in increased positive regulation of cell migration], in MCF-7 Cells (PMID 34821461)
- [[[Tamoxifen results in increased negative regulation of response to drug] which results in decreased susceptibility to Tamoxifen] which affects the susceptibility to G36 compound] inhibits the reaction [[[[Tamoxifen results in increased negative regulation of response to drug] which results in decreased susceptibility to Tamoxifen] which affects the susceptibility to Estradiol] which results in increased positive regulation of cell population proliferation], in MCF-7 Cells (PMID 34821461)
- [[[Tamoxifen results in increased negative regulation of response to drug] which results in decreased susceptibility to Tamoxifen] which affects the susceptibility to G36 compound] inhibits the reaction [[[[Tamoxifen results in increased negative regulation of response to drug] which results in decreased susceptibility to Tamoxifen] which affects the susceptibility to Estradiol] which results in increased positive regulation of G1/S transition of mitotic cell cycle], in MCF-7 Cells (PMID 34821461)
- [[[Tamoxifen results in increased negative regulation of response to drug] which results in decreased susceptibility to Tamoxifen] which affects the susceptibility to G36 compound] inhibits the reaction [[[[Tamoxifen results in increased negative regulation of response to drug] which results in decreased susceptibility to Tamoxifen] which affects the susceptibility to Tamoxifen] which results in increased positive regulation of cell population proliferation], in MCF-7 Cells (PMID 34821461)
- [[[Tamoxifen results in increased negative regulation of response to drug] which results in decreased susceptibility to Tamoxifen] which affects the susceptibility to G36 compound] which results in decreased expression of GPER1 mRNA, in MCF-7 Cells (PMID 34821461)
- [[[Tamoxifen results in increased negative regulation of response to drug] which results in decreased susceptibility to Tamoxifen] which affects the susceptibility to G36 compound] which results in decreased expression of MMP2 mRNA, in MCF-7 Cells (PMID 34821461)
- [[[Tamoxifen results in increased negative regulation of response to drug] which results in decreased susceptibility to Tamoxifen] which affects the susceptibility to G36 compound] which results in increased expression of TP53 mRNA, in MCF-7 Cells (PMID 34821461)
